Air Pollutants (part 31 of 72)
Homo sapiens, Comparative Toxicogenomics Database, MeSH D000393

- [Air Pollutants results in increased abundance of Ozone] which affects the expression of KIAA1191 mRNA (PMID 35430440)
- [Air Pollutants results in increased abundance of Particulate Matter] which results in decreased expression of KIAA1191 mRNA (PMID 37586242)
- [[Vehicle Emissions results in increased abundance of Air Pollutants] which results in increased abundance of Particulate Matter] which results in increased expression of KIAA1191 mRNA (PMID 29980036)
- [Air Pollutants results in increased abundance of Particulate Matter analog] which results in decreased expression of KIAA1217 mRNA (PMID 38156290)
- [Air Pollutants results in increased abundance of Particulate Matter] which results in decreased expression of KIAA1217 mRNA (PMID 38156290)
- [Air Pollutants results in increased abundance of Particulate Matter] which results in decreased expression of KIAA1586 mRNA (PMID 37586242)
- [Air Pollutants results in increased abundance of [Acrolein co-treated with methacrylaldehyde co-treated with alpha-pinene co-treated with Ozone]] which results in decreased expression of KIAA1671 mRNA (PMID 32699268)
- [Air Pollutants results in increased abundance of [Acrolein co-treated with methacrylaldehyde co-treated with alpha-pinene co-treated with Ozone]] which results in increased oxidation of KIAA2013 mRNA (PMID 32699268)
- [Air Pollutants results in increased abundance of Particulate Matter analog] which results in increased expression of KICS2 mRNA (PMID 38156290)
- [Air Pollutants results in increased abundance of [Acrolein co-treated with methacrylaldehyde co-treated with alpha-pinene co-treated with Ozone]] which results in increased oxidation of KIDINS220 mRNA (PMID 32699268)
- [Air Pollutants results in increased abundance of Particulate Matter] which results in decreased expression of KIF11 mRNA (PMID 37586242, 38156290)
- [Air Pollutants results in increased abundance of [Acrolein co-treated with methacrylaldehyde co-treated with alpha-pinene co-treated with Ozone]] which results in decreased expression of and results in increased oxidation of KIF13A mRNA (PMID 32699268)
- [Air Pollutants results in increased abundance of Ozone] which affects the expression of KIF13A mRNA (PMID 35430440)
- [Air Pollutants results in increased abundance of Particulate Matter] which results in decreased expression of KIF14 mRNA (PMID 37586242)
- [Air Pollutants results in increased abundance of Particulate Matter] which results in decreased expression of KIF15 mRNA (PMID 37586242)
- [Air Pollutants results in increased abundance of Particulate Matter] which results in decreased expression of KIF18A mRNA (PMID 37586242, 38156290)
- [Air Pollutants results in increased abundance of [Acrolein co-treated with methacrylaldehyde co-treated with alpha-pinene co-treated with Ozone]] which results in increased oxidation of KIF18B mRNA (PMID 32699268)
- [Air Pollutants results in increased abundance of Particulate Matter] which results in decreased expression of KIF18B mRNA (PMID 37586242, 38156290)
- [Smoke results in increased abundance of Air Pollutants] which results in increased expression of KIF19 mRNA (PMID 38245732)
- [Air Pollutants results in increased abundance of Ozone] which affects the expression of KIF1C mRNA (PMID 35430440)
- [Air Pollutants results in increased abundance of Particulate Matter analog] which results in decreased expression of KIF20A mRNA (PMID 38156290)
- [Air Pollutants results in increased abundance of Particulate Matter] which results in decreased expression of KIF20A mRNA (PMID 37586242, 38156290)
- [Air Pollutants results in increased abundance of Ozone] which affects the expression of KIF21B mRNA (PMID 35430440)
- [Air Pollutants results in increased abundance of [Acrolein co-treated with methacrylaldehyde co-treated with alpha-pinene co-treated with Ozone]] which results in decreased expression of KIF23 mRNA (PMID 32699268)
- [Air Pollutants results in increased abundance of Particulate Matter] which results in decreased expression of KIF23 mRNA (PMID 37586242, 38156290)
- [Air Pollutants results in increased abundance of Particulate Matter] which results in decreased expression of KIF26A-DT mRNA (PMID 38200189)
- [Air Pollutants results in increased abundance of [Acrolein co-treated with methacrylaldehyde co-treated with alpha-pinene co-treated with Ozone]] which results in increased oxidation of KIF2A mRNA (PMID 32699268)
- [Air Pollutants results in increased abundance of Particulate Matter] which results in decreased expression of KIF2C mRNA (PMID 37586242)
- [Air Pollutants results in increased abundance of Particulate Matter] which results in decreased expression of KIF3A mRNA (PMID 37586242)
- [Air Pollutants results in increased abundance of Particulate Matter] which results in decreased expression of KIF3B mRNA (PMID 37586242)
- [Smoke results in increased abundance of Air Pollutants] which results in decreased expression of KIF3C mRNA (PMID 38245732)
- [Air Pollutants results in increased abundance of Particulate Matter] which results in decreased expression of KIF4A mRNA (PMID 37586242)
- [Smoke results in increased abundance of Air Pollutants] which results in increased expression of KIF4A mRNA (PMID 38245732)
- [Air Pollutants results in increased abundance of Particulate Matter] which results in decreased expression of KIF5A mRNA (PMID 38156290)
- [Air Pollutants results in increased abundance of Particulate Matter] which results in decreased expression of KIF5B mRNA (PMID 37586242)
- [Smoke results in increased abundance of Air Pollutants] which results in increased expression of KIF6 mRNA (PMID 38245732)
- [Air Pollutants results in increased abundance of Ozone] which affects the expression of KIF9 mRNA (PMID 35430440)
- [Smoke results in increased abundance of Air Pollutants] which results in increased expression of KIF9 mRNA (PMID 38245732)
- [Air Pollutants results in increased abundance of Particulate Matter] which results in decreased expression of KIFAP3 mRNA (PMID 37586242)
- [Air Pollutants results in increased abundance of [Acrolein co-treated with methacrylaldehyde co-treated with alpha-pinene co-treated with Ozone]] which results in increased oxidation of KIFBP mRNA (PMID 32699268)
- [Air Pollutants results in increased abundance of Particulate Matter] which results in decreased expression of KIFBP mRNA (PMID 37586242)
- [Air Pollutants results in increased abundance of Particulate Matter] which results in decreased expression of KIFC1 mRNA (PMID 38156290)
- [Air Pollutants results in increased abundance of Particulate Matter analog] which results in decreased expression of KIFC2 mRNA (PMID 38156290)
- [Air Pollutants results in increased abundance of Particulate Matter] which results in increased expression of KIFC2 mRNA (PMID 37586242)
- [Air Pollutants results in increased abundance of Particulate Matter] which affects the methylation of KIFC3 gene (PMID 35835166)
- [Smoke results in increased abundance of Air Pollutants] which results in decreased expression of KIN mRNA (PMID 38245732)
- [Air Pollutants results in increased abundance of Particulate Matter] which results in decreased expression of KIRREL3-AS3 mRNA (PMID 38200189)
- [Air Pollutants results in increased abundance of Particulate Matter analog] which results in decreased expression of KITLG mRNA (PMID 38156290)
- [Air Pollutants results in increased abundance of Particulate Matter] which results in decreased expression of KITLG mRNA (PMID 38156290)
- [[Coal results in increased abundance of Smoke] which results in increased abundance of Air Pollutants] which results in decreased expression of KITLG mRNA (PMID 26468118)
- [Air Pollutants results in increased abundance of [Acrolein co-treated with methacrylaldehyde co-treated with alpha-pinene co-treated with Ozone]] which results in increased oxidation of KIZ mRNA (PMID 32699268)
- [Air Pollutants results in increased abundance of Particulate Matter] which affects the methylation of KLB gene (PMID 35835166)
- [Air Pollutants results in increased abundance of [Acrolein co-treated with methacrylaldehyde co-treated with alpha-pinene co-treated with Ozone]] which results in increased oxidation of KLC1 mRNA (PMID 32699268)
- [Air Pollutants results in increased abundance of Particulate Matter analog] which results in increased expression of KLC2 mRNA (PMID 38156290)
- [Air Pollutants results in increased abundance of Particulate Matter] which results in decreased expression of KLC2 mRNA (PMID 37586242)
- [Air Pollutants results in increased abundance of Particulate Matter] which results in increased expression of KLC2 mRNA (PMID 38156290)
- [Air Pollutants results in increased abundance of Ozone] which affects the expression of KLC3 mRNA (PMID 35430440)
- [Air Pollutants results in increased abundance of Particulate Matter] which results in decreased expression of KLF10 mRNA (PMID 37586242)
- [Air Pollutants results in increased abundance of [Acrolein co-treated with methacrylaldehyde co-treated with alpha-pinene co-treated with Ozone]] which results in increased oxidation of KLF16 mRNA (PMID 32699268)
- [Air Pollutants results in increased abundance of Ozone] which affects the expression of KLF16 mRNA (PMID 35430440)
- [Air Pollutants results in increased abundance of Particulate Matter analog] which results in decreased expression of KLF16 mRNA (PMID 38156290)
- [Air Pollutants results in increased abundance of Particulate Matter] which results in decreased expression of KLF18 mRNA (PMID 38200189)
- [Air Pollutants results in increased abundance of Ozone] which affects the expression of KLF2 mRNA (PMID 35430440)
- [Air Pollutants results in increased abundance of Particulate Matter analog] which results in increased expression of KLF2 mRNA (PMID 38156290)
- [Air Pollutants results in increased abundance of Sulfur Dioxide] which results in decreased expression of KLF2 mRNA (PMID 32248990)
- [Smoke results in increased abundance of Air Pollutants] which results in decreased expression of KLF2 mRNA (PMID 38245732)
- [Air Pollutants results in increased abundance of Particulate Matter analog] which results in increased expression of KLF4 mRNA (PMID 38156290)
- [Air Pollutants results in increased abundance of Particulate Matter] which results in increased expression of KLF4 mRNA (PMID 38156290)
- [Air Pollutants results in increased abundance of [Acrolein co-treated with methacrylaldehyde co-treated with alpha-pinene co-treated with Ozone]] which results in decreased expression of KLF5 mRNA (PMID 32699268)
- [Air Pollutants results in increased abundance of [Acrolein co-treated with methacrylaldehyde co-treated with alpha-pinene co-treated with Ozone]] which results in decreased expression of KLF6 mRNA (PMID 32699268)
- [Smoke results in increased abundance of Air Pollutants] which results in decreased expression of KLF7 mRNA (PMID 38245732)
- [Air Pollutants results in increased abundance of Particulate Matter analog] which results in decreased expression of KLF9 mRNA (PMID 38156290)
- [Air Pollutants results in increased abundance of Particulate Matter] which results in decreased expression of KLF9 mRNA (PMID 38156290)
- [Smoke results in increased abundance of Air Pollutants] which results in decreased expression of KLF9 mRNA (PMID 38245732)
- [Air Pollutants results in increased abundance of Particulate Matter] which results in decreased expression of KLHDC2 mRNA (PMID 37586242)
- [Air Pollutants results in increased abundance of [Acrolein co-treated with methacrylaldehyde co-treated with alpha-pinene co-treated with Ozone]] which results in increased oxidation of KLHDC4 mRNA (PMID 32699268)
- [Air Pollutants results in increased abundance of Particulate Matter] which results in decreased expression of KLHDC8B mRNA (PMID 37586242, 38156290)
- [Smoke results in increased abundance of Air Pollutants] which results in increased expression of KLHDC9 mRNA (PMID 38245732)
- [Air Pollutants results in increased abundance of [Acrolein co-treated with methacrylaldehyde co-treated with alpha-pinene co-treated with Ozone]] which results in decreased expression of KLHL13 mRNA (PMID 32699268)
- [Air Pollutants results in increased abundance of Particulate Matter analog] which results in decreased expression of KLHL13 mRNA (PMID 38156290)
- [Air Pollutants results in increased abundance of Particulate Matter] which results in decreased expression of KLHL13 mRNA (PMID 37586242, 38156290)
- [Smoke results in increased abundance of Air Pollutants] which results in decreased expression of KLHL13 mRNA (PMID 38245732)
- [Air Pollutants results in increased abundance of Particulate Matter] which results in decreased expression of KLHL15 mRNA (PMID 37586242)
- [Air Pollutants results in increased abundance of Ozone] which affects the expression of KLHL17 mRNA (PMID 35430440)
- [Air Pollutants results in increased abundance of Ozone] which affects the expression of KLHL2 mRNA (PMID 35430440)
- [Air Pollutants results in increased abundance of Particulate Matter] which results in decreased expression of KLHL2 mRNA (PMID 37586242)
- [Air Pollutants results in increased abundance of [Acrolein co-treated with methacrylaldehyde co-treated with alpha-pinene co-treated with Ozone]] which results in decreased expression of and results in increased oxidation of KLHL21 mRNA (PMID 32699268)
- [Air Pollutants results in increased abundance of Ozone] which affects the expression of KLHL21 mRNA (PMID 35430440)
- [Air Pollutants results in increased abundance of Particulate Matter] which results in decreased expression of KLHL21 mRNA (PMID 37586242)
- [Air Pollutants results in increased abundance of Ozone] which affects the expression of KLHL23 mRNA (PMID 35430440)
- [Air Pollutants results in increased abundance of Particulate Matter analog] which results in decreased expression of KLHL25 mRNA (PMID 38156290)
- [Air Pollutants results in increased abundance of Particulate Matter analog] which results in decreased expression of KLHL29 mRNA (PMID 38156290)
- [Air Pollutants results in increased abundance of Particulate Matter analog] which results in increased expression of KLHL3 mRNA (PMID 38156290)
- [Air Pollutants results in increased abundance of Particulate Matter] which results in increased expression of KLHL3 mRNA (PMID 38156290)
- [Air Pollutants results in increased abundance of Ozone] which affects the methylation of KLHL35 exon (PMID 35500859)
- [[Vehicle Emissions results in increased abundance of Air Pollutants] which results in increased abundance of Nitrogen Dioxide] which affects the methylation of KLHL35 gene (PMID 38573328)
- [Air Pollutants results in increased abundance of Particulate Matter] which results in decreased expression of KLHL4 mRNA (PMID 38156290)
- [Air Pollutants results in increased abundance of Particulate Matter] which results in decreased expression of KLHL40 mRNA (PMID 38200189)
- [Air Pollutants results in increased abundance of [Acrolein co-treated with methacrylaldehyde co-treated with alpha-pinene co-treated with Ozone]] which results in increased expression of KLHL42 mRNA (PMID 32699268)
- [Smoke results in increased abundance of Air Pollutants] which results in decreased expression of KLHL5 mRNA (PMID 38245732)
- [Smoke results in increased abundance of Air Pollutants] which results in increased expression of KLHL6 mRNA (PMID 38245732)
- [Air Pollutants results in increased abundance of Particulate Matter] which results in decreased expression of KLHL7 mRNA (PMID 37586242)
- [Air Pollutants results in increased abundance of Particulate Matter] which results in decreased expression of KLHL8 mRNA (PMID 37586242)
- [Smoke results in increased abundance of Air Pollutants] which results in increased expression of KLK12 mRNA (PMID 38245732)
- [Smoke results in increased abundance of Air Pollutants] which results in decreased expression of KLK7 mRNA (PMID 38245732)
- [Air Pollutants results in increased abundance of Particulate Matter analog] which results in decreased expression of KLRC2 mRNA (PMID 38156290)
- [Air Pollutants results in increased abundance of Particulate Matter] which results in decreased expression of KLRC2 mRNA (PMID 38156290)
- [Air Pollutants results in increased abundance of Particulate Matter analog] which results in decreased expression of KLRK1-AS1 mRNA (PMID 38156290)
- [Air Pollutants results in increased abundance of Particulate Matter] which results in decreased expression of KLRK1-AS1 mRNA (PMID 38156290)
- [Air Pollutants results in increased abundance of Ozone] which affects the expression of KMT2B mRNA (PMID 35430440)
- [Air Pollutants results in increased abundance of Particulate Matter] which results in increased expression of KMT2B mRNA (PMID 37586242)
- [Air Pollutants results in increased abundance of Ozone] which affects the expression of KMT2C mRNA (PMID 35430440)
- [Air Pollutants results in increased abundance of Ozone] which affects the expression of KMT2D mRNA (PMID 35430440)
- [Air Pollutants results in increased abundance of Particulate Matter] which results in increased expression of KMT2D mRNA (PMID 37586242)
- [Air Pollutants results in increased abundance of Particulate Matter] which results in decreased expression of KMT2E mRNA (PMID 37586242)
- [Air Pollutants results in increased abundance of [Acrolein co-treated with methacrylaldehyde co-treated with alpha-pinene co-treated with Ozone]] which results in increased oxidation of KMT5B mRNA (PMID 32699268)
- [Air Pollutants results in increased abundance of Ozone] which affects the expression of KMT5C mRNA (PMID 35430440)
- [Air Pollutants results in increased abundance of Particulate Matter analog] which results in decreased expression of KMT5C mRNA (PMID 38156290)
- [Air Pollutants results in increased abundance of Particulate Matter] which results in increased expression of KMT5C mRNA (PMID 37586242)
- [Air Pollutants results in increased abundance of Particulate Matter] which affects the methylation of KNDC1 gene (PMID 30055357)
- [Air Pollutants results in increased abundance of Particulate Matter] which results in decreased expression of KNL1 mRNA (PMID 38156290)
- [Air Pollutants results in increased abundance of [Acrolein co-treated with methacrylaldehyde co-treated with alpha-pinene co-treated with Ozone]] which results in increased oxidation of KNSTRN mRNA (PMID 32699268)
- [Air Pollutants results in increased abundance of Particulate Matter] which results in decreased expression of KPNA2 mRNA (PMID 37586242, 38156290)
- [[Coal results in increased abundance of Smoke] which results in increased abundance of Air Pollutants] which results in decreased expression of KPNA2 mRNA (PMID 26468118)
- [Air Pollutants results in increased abundance of Particulate Matter] which results in decreased expression of KPNA3 mRNA (PMID 37586242)
- [Air Pollutants results in increased abundance of Ozone] which affects the expression of KPNA4 mRNA (PMID 35430440)
- [Air Pollutants results in increased abundance of [Acrolein co-treated with methacrylaldehyde co-treated with alpha-pinene co-treated with Ozone]] which results in increased oxidation of KPNB1 mRNA (PMID 32699268)
- [Air Pollutants results in increased abundance of Particulate Matter] which results in decreased expression of KPNB1 mRNA (PMID 37586242)
- [Air Pollutants results in increased abundance of Ozone] which affects the expression of KRABD2 mRNA (PMID 35430440)
- [Air Pollutants results in increased abundance of Ozone] which affects the expression of KRCC1 mRNA (PMID 35430440)
- [Air Pollutants results in increased abundance of Particulate Matter] which results in decreased expression of KRCC1 mRNA (PMID 37586242)
- [Air Pollutants results in increased abundance of Particulate Matter] which results in increased expression of KRCC1 mRNA (PMID 38156290)
- [Air Pollutants results in increased abundance of Particulate Matter] which results in increased expression of KREMEN1 mRNA (PMID 37586242)
- [Air Pollutants results in increased abundance of Particulate Matter] which results in decreased expression of KREMEN2 mRNA (PMID 38156290)
- [Air Pollutants results in increased abundance of [Acrolein co-treated with methacrylaldehyde co-treated with alpha-pinene co-treated with Ozone]] which results in decreased expression of KRI1 mRNA (PMID 32699268)
- [Air Pollutants results in increased abundance of [Acrolein co-treated with methacrylaldehyde co-treated with alpha-pinene co-treated with Ozone]] which results in increased expression of KRIT1 mRNA (PMID 32699268)
- [Air Pollutants results in increased abundance of Particulate Matter] which results in decreased expression of KRIT1 mRNA (PMID 37586242)
- [[Coal results in increased abundance of Smoke] which results in increased abundance of Air Pollutants] which results in decreased expression of KRIT1 mRNA (PMID 26468118)
- [[Coal results in increased abundance of Smoke] which results in increased abundance of Air Pollutants] which results in decreased expression of KRR1 mRNA (PMID 26468118)
- [Air Pollutants results in increased abundance of Particulate Matter] which results in increased expression of KRT1 mRNA (PMID 38200189)
- [Air Pollutants results in increased abundance of Particulate Matter] which results in decreased expression of KRT10 mRNA (PMID 37586242)
- [Air Pollutants results in increased abundance of Particulate Matter] which results in decreased expression of KRT10-AS1 mRNA (PMID 37586242)
- [Smoke results in increased abundance of Air Pollutants] which results in increased expression of KRT10-AS1 mRNA (PMID 38245732)
- [Smoke results in increased abundance of Air Pollutants] which results in increased expression of KRT13 mRNA (PMID 38245732)
- [Air Pollutants results in increased abundance of Particulate Matter analog] which results in decreased expression of KRT14 mRNA (PMID 38156290)
- [Air Pollutants results in increased abundance of Particulate Matter] which results in decreased expression of KRT14 mRNA (PMID 38156290)
- [Smoke results in increased abundance of Air Pollutants] which results in increased expression of KRT14 mRNA (PMID 38245732)
- [Air Pollutants results in increased abundance of Particulate Matter analog] which results in decreased expression of KRT15 mRNA (PMID 38156290)
- [Air Pollutants results in increased abundance of Particulate Matter] which results in decreased expression of KRT15 mRNA (PMID 38156290)
- [Air Pollutants results in increased abundance of Particulate Matter] which results in decreased expression of KRT16 mRNA (PMID 38156290)
- [Smoke results in increased abundance of Air Pollutants] which results in increased expression of KRT17 mRNA (PMID 38245732)
- [Air Pollutants results in increased abundance of [Acrolein co-treated with methacrylaldehyde co-treated with alpha-pinene co-treated with Ozone]] which affects the expression of KRT18 mRNA (PMID 32699268)
- [Smoke results in increased abundance of Air Pollutants] which results in increased expression of KRT18 mRNA (PMID 38245732)
- [Air Pollutants results in increased abundance of Ozone] which results in decreased expression of KRT19 mRNA (PMID 29791759)
- [Air Pollutants results in increased abundance of Particulate Matter analog] which results in decreased expression of KRT19 mRNA (PMID 38156290)
- [Air Pollutants results in increased abundance of Particulate Matter] which results in decreased expression of KRT19 mRNA (PMID 38156290)
- [Air Pollutants results in increased abundance of Particulate Matter analog] which results in increased expression of KRT23 mRNA (PMID 38156290)
- [Air Pollutants results in increased abundance of Particulate Matter] which results in increased expression of KRT23 mRNA (PMID 37586242, 38156290)
- [Smoke results in increased abundance of Air Pollutants] which results in decreased expression of KRT23 mRNA (PMID 38245732)
- [Air Pollutants results in increased abundance of Particulate Matter] which results in decreased expression of KRT26 mRNA (PMID 38200189)
- [Air Pollutants results in increased abundance of Particulate Matter] which results in increased expression of KRT3 mRNA (PMID 37586242)
- [Smoke results in increased abundance of Air Pollutants] which results in decreased expression of KRT4 mRNA (PMID 38245732)
- [Air Pollutants results in increased abundance of [Acrolein co-treated with methacrylaldehyde co-treated with alpha-pinene co-treated with Ozone]] which results in increased oxidation of KRT5 mRNA (PMID 32699268)
- [Air Pollutants results in increased abundance of Particulate Matter analog] which results in decreased expression of KRT5 mRNA (PMID 38156290)
- [Air Pollutants results in increased abundance of Particulate Matter] which results in decreased expression of KRT5 mRNA (PMID 38156290)
- [Air Pollutants results in increased abundance of Particulate Matter] which results in decreased expression of KRT6A mRNA (PMID 38156290)
- [Air Pollutants results in increased abundance of Particulate Matter analog] which results in increased expression of KRT6B mRNA (PMID 38156290)
- [Air Pollutants results in increased abundance of Particulate Matter] which results in increased expression of KRT6B mRNA (PMID 38156290)
- [Air Pollutants results in increased abundance of [Acrolein co-treated with methacrylaldehyde co-treated with alpha-pinene co-treated with Ozone]] which results in increased oxidation of KRT7 mRNA (PMID 32699268)
- [Air Pollutants results in increased abundance of Particulate Matter analog] which results in decreased expression of KRT7 mRNA (PMID 38156290)
- [Air Pollutants results in increased abundance of Particulate Matter] which results in decreased expression of KRT7 mRNA (PMID 38156290)
- [Smoke results in increased abundance of Air Pollutants] which results in decreased expression of KRT7 mRNA (PMID 38245732)
- [Air Pollutants results in increased abundance of Particulate Matter] which results in increased expression of KRT79 mRNA (PMID 37586242)
- [Air Pollutants results in increased abundance of Particulate Matter analog] which results in decreased expression of KRT8 mRNA (PMID 38156290)
- [Air Pollutants results in increased abundance of Particulate Matter] which results in decreased expression of KRT8 mRNA (PMID 38156290)
- [Air Pollutants results in increased abundance of Particulate Matter] which results in increased expression of KRT8 mRNA (PMID 37586242)
- [Smoke results in increased abundance of Air Pollutants] which results in increased expression of KRT8 mRNA (PMID 38245732)
- [Air Pollutants results in increased abundance of Particulate Matter analog] which results in decreased expression of KRT81 mRNA (PMID 38156290)
- [Air Pollutants results in increased abundance of Particulate Matter] which results in decreased expression of KRT81 mRNA (PMID 38156290)
- [Air Pollutants results in increased abundance of Particulate Matter analog] which results in decreased expression of KRT86 mRNA (PMID 38156290)
- [Air Pollutants results in increased abundance of Particulate Matter] which results in decreased expression of KRTAP1-5 mRNA (PMID 37586242)
- [Air Pollutants results in increased abundance of [Acrolein co-treated with methacrylaldehyde co-treated with alpha-pinene co-treated with Ozone]] which results in decreased expression of KTN1 mRNA (PMID 32699268)
- [Air Pollutants results in increased abundance of Particulate Matter] which results in decreased expression of KTN1 mRNA (PMID 37586242)
- [Air Pollutants results in increased abundance of [Acrolein co-treated with methacrylaldehyde co-treated with alpha-pinene co-treated with Ozone]] which results in increased oxidation of KXD1 mRNA (PMID 32699268)
- [Air Pollutants results in increased abundance of Ozone] which affects the expression of KXD1 mRNA (PMID 35430440)
- [Air Pollutants results in increased abundance of Particulate Matter] which results in decreased expression of KYAT1 mRNA (PMID 38156290)
- [[Coal results in increased abundance of Smoke] which results in increased abundance of Air Pollutants] which results in increased expression of KYAT1 mRNA (PMID 26468118)
- [Air Pollutants results in increased abundance of Particulate Matter analog] which results in increased expression of KYNU mRNA (PMID 38156290)
- [Air Pollutants results in increased abundance of Particulate Matter] which results in increased expression of KYNU mRNA (PMID 38156290)
- [Smoke results in increased abundance of Air Pollutants] which results in decreased expression of KYNU mRNA (PMID 38245732)
- [Air Pollutants results in increased abundance of Particulate Matter] which results in decreased expression of L3MBTL3 mRNA (PMID 37586242)
- [Air Pollutants results in increased abundance of Particulate Matter] which results in decreased expression of L3MBTL4-AS1 mRNA (PMID 38200189)
- [Air Pollutants results in increased abundance of Particulate Matter] which results in increased expression of LACC1 mRNA (PMID 38156290)
- [Air Pollutants results in increased abundance of Particulate Matter] which results in decreased expression of LACTB mRNA (PMID 37586242)
- [Air Pollutants results in increased abundance of Particulate Matter] which results in decreased expression of LACTB2 mRNA (PMID 37586242)
- [Air Pollutants results in increased abundance of [Acrolein co-treated with methacrylaldehyde co-treated with alpha-pinene co-treated with Ozone]] which results in increased oxidation of LAD1 mRNA (PMID 32699268)
- [Air Pollutants results in increased abundance of Particulate Matter] which results in decreased expression of LAD1 mRNA (PMID 38156290)
- [Air Pollutants results in increased abundance of Particulate Matter] which results in increased expression of LAD1 mRNA (PMID 37586242)
- [Smoke results in increased abundance of Air Pollutants] which results in increased expression of LAD1 mRNA (PMID 38245732)
